Possible Homo sapiens genes, matched automatically to the figure's text: PRKAG3, MAPK14, MAPK1, FASTK, MAPK12, MAPK9, MAPK10, PRKAG2, PRKAA2, PRKAB1, PRKAB2, MAPK3, MAPK8, MAPK11, MAPK13, PRKAA1, PRKAG1

Caption: Presumable molecular mechanisms induced by fasting and anticancer treatment to promote intracellular changes and autophagy induction in tumor cells. I) Fasting may oppose the Warburg effect (glucose breakdown by glycolysis even in the presence of oxygen), favoring oxidative phosphorylation in tumor cells and resulting in increased ROS production and reduced levels of lactate and possibly ATP. The increase in the ADP/ATP ratio can activate the AMPK pathway, leading to autophagy induction. Moreover, the sustained stressful environment can result in cell death induction. II) Several tumors harbor mutations that favor MAPK pathway hyperactivation, which enables tumor cell growth, survival and proliferation. Therapies targeting this pathway, as well as fasting, may result in the downregulation of this pathway alongside a reduction in AKT and mTOR activation, resulting in autophagy induction and cell death. III) Furthermore, fasting potentiates the detrimental effects of chemotherapy, such as DNA damage, thus activating the cell death machinery, deregulating pro- and antiapoptotic proteins, and inducing mitochondrial alterations and caspase activation, which in turn culminates in apoptosis.
Paper: Autophagy and intermittent fasting: the connection for cancer therapy?. Fernanda Antunes, et al. Clinics (Sao Paulo). 2018;73:e814s. PMC6257056, F1
Pathway figure: Presumable molecular mechanisms induced by fasting and anticancer treatment to promote intracellular changes and autophagy induction in tumor cells
